SMAD2 mutation
KEGG variant 4087v1, Homo sapiens
Type: 
Gene: SMAD2  SMAD family member 2

Variations
  mutation D450E; COSM: 6023536
  mutation P445H; COSM: 6053940
  mutation L440R; COSM: 6053941
  mutation R133C; COSM: 3378505

Networks
  TGFB signaling (cancer) (nt06218)
  Colorectal cancer (nt06260)

Diseases
  Colorectal cancer (H00020)

References
  Eppert K et al. MADR2 maps to 18q21 and encodes a TGFbeta-regulated MAD-related protein that is functionally mutated in colorectal carcinoma. Cell 86:543-52 (1996) PMID:8752209
  Fleming NI et al. SMAD2, SMAD3 and SMAD4 mutations in colorectal cancer. Cancer Res 73:725-35 (2013) doi:10.1158/0008-5472.CAN-12-2706
  Roman C et al. TGF-beta and colorectal carcinogenesis.
